Left side:
- orotate (outside): CHEBI:30839; formula C5H3N2O4, charge -1; SMILES O=C([O-])c1cc(=O)[nH]c(=O)[nH]1
- nicotinate (inside): CHEBI:32544; formula C6H4NO2, charge -1; SMILES O=C([O-])c1cccnc1
Right side:
- orotate (inside): CHEBI:30839; formula C5H3N2O4, charge -1; SMILES O=C([O-])c1cc(=O)[nH]c(=O)[nH]1
- nicotinate (outside): CHEBI:32544; formula C6H4NO2, charge -1; SMILES O=C([O-])c1cccnc1
Reaction SMILES (left to right): O=C1C=C(C(=O)[O-])NC(=O)N1.O=C([O-])C1=CC=CN=C1>>O=C1C=C(C(=O)[O-])NC(=O)N1.O=C([O-])C1=CC=CN=C1
Status: approved, transport across a membrane, chemically balanced.

Enzymes curated in Swiss-Prot (3 proteins, 3 organisms):
- Homo sapiens (Human): SLC22A12, Solute carrier family 22 member 12 (Q96S37; experimental; PMID:21350910)
- Mus musculus (Mouse): Slc22a12, Solute carrier family 22 member 12 (Q8CFZ5; by similarity)
- Rattus norvegicus (Rat): Slc22a12, Solute carrier family 22 member 12 (Q3ZAV1; by similarity)

Literature: PMID:21350910

These participants make up RHEA:72039: orotate(out) + nicotinate(in) = orotate(in) + nicotinate(out)
Specific form of: orotate(out) + a carboxylate(in) = orotate(in) + a carboxylate(out) (RHEA:73487)
